Pmpcb (MGI:MGI:1920328)
Organism: Mus musculus
Type: Gene Ontology causal activity model

Other statements:
- Pmpcb (located in mitochondrial inner membrane) [PMID 12865426]
- Pmpcb (located in mitochondrion (part of brain)) [PMID 14651853]
- Pmpcb (located in mitochondrion (part of liver)) [PMID 14651853]
- Pmpcb (located in mitochondrion (part of metanephros)) [PMID 14651853]
- Pmpcb (located in mitochondrion) [PMID 18614015]